L-tryptophan:[L-tryptophyl-carrier protein] ligase (AMP-forming)
KEGG reaction R12784

Equation:
ATP + L-Tryptophan + Peptidyl-carrier protein <=> AMP + Diphosphate + L-Tryptophyl-[peptidyl-carrier protein]

Compounds:
* ATP (C00002, C10H16N5O13P3)
* Diphosphate (C00013, H4P2O7)
* AMP (C00020, C10H14N5O7P)
* L-Tryptophan (C00078, C11H12N2O2)
* Peptidyl-carrier protein (C21097, HSR)
* L-Tryptophyl-[peptidyl-carrier protein] (C22392, C11H11N2OSR)

Enzymes:
* L-tryptophan---[L-tryptophyl-carrier protein] ligase (EC 6.2.1.73)

Comment:
* two-step reaction (see R12782+R12783)

Cross-references:
* RHEA: 61791
